Phosphatidylcholine biosynthesis in Gallus gallus (Chicken)

Class: Phospholipid metabolism

Sub-pathway: phosphatidylcholine from phosphocholine
Step 2 of 2: Choline/ethanolaminephosphotransferase 1, gene CEPT1, UniProt Q5ZKD1, EC 2.7.8.1, 2.7.8.2, 2.7.8.22
  CDP-ethanolamine + a 1,2-diacyl-sn-glycerol => a 1,2-diacyl-sn-glycero-3-phosphoethanolamine + CMP + H(+) [RHEA:32943]
  CDP-choline + a 1,2-diacyl-sn-glycerol => a 1,2-diacyl-sn-glycero-3-phosphocholine + CMP + H(+) [RHEA:32939]
  1-O-alkyl-2-acyl-sn-glycerol + CDP-choline => a 1-O-alkyl-2-acyl-sn-glycero-3-phosphocholine + CMP + H(+) [RHEA:36179]
  a 1-O-(1Z-alkenyl)-2-acyl-sn-glycerol + CDP-choline => a 1-O-(1Z-alkenyl)-2-acyl-sn-glycero-3-phosphocholine + CMP + H(+) [RHEA:36227]
  1,2-dioctanoyl-sn-glycerol + CDP-choline => 1,2-dioctanoyl-sn-glycero-3-phosphocholine + CMP + H(+) [RHEA:54232]
  1,2-didecanoyl-sn-glycerol + CDP-choline => 1,2-didecanoyl-sn-glycero-3-phosphocholine + CMP + H(+) [RHEA:54236]
  CDP-choline + 1,2-di-(9Z-octadecenoyl)-sn-glycerol => 1,2-di-(9Z-octadecenoyl)-sn-glycero-3-phosphocholine + CMP + H(+) [RHEA:54240]
  1-hexadecanoyl-2-(9Z-octadecenoyl)-sn-glycerol + CDP-choline => 1-hexadecanoyl-2-(9Z-octadecenoyl)-sn-glycero-3-phosphocholine + CMP + H(+) [RHEA:54244]
  CDP-ethanolamine + 1,2-di-(9Z-octadecenoyl)-sn-glycerol => 1,2-di-(9Z-octadecenoyl)-sn-glycero-3-phosphoethanolamine + CMP + H(+) [RHEA:54248]
  1-hexadecanoyl-2-(9Z-octadecenoyl)-sn-glycerol + CDP-ethanolamine => 1-hexadecanoyl-2-(9Z-octadecenoyl)-sn-glycero-3-phosphoethanolamine + CMP + H(+) [RHEA:54252]
  1-hexadecanoyl-2-(4Z,7Z,10Z,13Z,16Z,19Z-docosahexaenoyl)-sn-glycerol + CDP-choline => 1-hexadecanoyl-2-(4Z,7Z,10Z,13Z,16Z,19Z-docosahexaenoyl)-sn-glycero-3-phosphocholine + CMP + H(+) [RHEA:54332]
  1,2-di-(9Z-hexadecenoyl)-sn-glycerol + CDP-choline => 1,2-di-(9Z-hexadecenoyl)-sn-glycero-3-phosphocholine + CMP + H(+) [RHEA:54336]
  1,2-di-(9Z-hexadecenoyl)-sn-glycerol + CDP-ethanolamine => 1,2-di-(9Z-hexadecenoyl)-sn-glycero-3-phosphoethanolamine + CMP + H(+) [RHEA:54340]
  1-O-hexadecyl-2-acetyl-sn-glycerol + CDP-choline => 1-O-hexadecyl-2-acetyl-sn-glycero-3-phosphocholine + CMP + H(+) [RHEA:54348]
  1-O-hexadecyl-2-(5Z,8Z,11Z,14Z-eicosatetraenoyl)-sn-glycerol + CDP-choline => 1-O-hexadecyl-2-(5Z,8Z,11Z,14Z)-eicosatetraenoyl-sn-glycero-3-phosphocholine + CMP + H(+) [RHEA:54352]
  Cofactors: Mg(2+), Mn(2+)
  Location: Endoplasmic reticulum membrane; Multi-pass membrane protein. Nucleus membrane; Multi-pass membrane protein
  Function: Catalyzes both phosphatidylcholine and phosphatidylethanolamine biosynthesis from CDP-choline and CDP-ethanolamine, respectively. Involved in protein-dependent process of phospholipid transport to distribute phosphatidyl choline to the lumenal surface. Has a higher cholinephosphotransferase activity than ethanolaminephosphotransferase activity.
  Evidence for the pathway: by similarity
Step 2 of 2: Cholinephosphotransferase 1, gene CHPT1, UniProt Q5ZHQ5, EC 2.7.8.2
  CDP-choline + a 1,2-diacyl-sn-glycerol => a 1,2-diacyl-sn-glycero-3-phosphocholine + CMP + H(+) [RHEA:32939]
  1-octadecanoyl-2-(5Z,8Z,11Z,14Z-eicosatetraenoyl)-sn-glycerol + CDP-choline => 1-octadecanoyl-2-(5Z,8Z,11Z,14Z-eicosatetraenoyl)-sn-glycero-3-phosphocholine + CMP + H(+) [RHEA:54344]
  1-hexadecanoyl-2-(9Z-octadecenoyl)-sn-glycerol + CDP-choline => 1-hexadecanoyl-2-(9Z-octadecenoyl)-sn-glycero-3-phosphocholine + CMP + H(+) [RHEA:54244]
  1-hexadecanoyl-2-(4Z,7Z,10Z,13Z,16Z,19Z-docosahexaenoyl)-sn-glycerol + CDP-choline => 1-hexadecanoyl-2-(4Z,7Z,10Z,13Z,16Z,19Z-docosahexaenoyl)-sn-glycero-3-phosphocholine + CMP + H(+) [RHEA:54332]
  1,2-dioctanoyl-sn-glycerol + CDP-choline => 1,2-dioctanoyl-sn-glycero-3-phosphocholine + CMP + H(+) [RHEA:54232]
  Cofactors: Mg(2+), Mn(2+)
  Location: Golgi apparatus membrane; Multi-pass membrane protein
  Evidence for the pathway: by similarity
